Subunit: TRRAP
Organism: Homo sapiens

Complexes listed under this subunit:
1. MYC, KAT5, TRRAP [KEGG-MEDICUS]
2. KAT2A-TRRAP complex: KAT2A, TRRAP [CORUM; PMID 10611234]
3. EP400, TRRAP [PDB; PDB:9c47, PDB:9cad, PDB:8qri, PDB:8xvv]
4. MYC-TRRAP-KAT2A complex: MYC, KAT2A, TRRAP [CORUM; PMID 10611234]
5. MYC-MAX-KAT2A-TRRAP complex: MYC, MAX, KAT2A, TRRAP [CORUM; PMID 10611234]
6. MRN-TRRAP complex (MRE11A-RAD50-NBN-TRRAP complex): NBN, MRE11, RAD50, TRRAP [CORUM, Compleat; PMID 16382133]
7. TRRAP/GCN5: EREG, MED14, MED24, MED1, KAT2A, MED12, MED17, MED13, MED23, MED16, TRRAP [Compleat; PMID 11931763]
8. SALSA: TADA2A, SUPT3H, TADA3, TAF5L, TAF6, BPTF, LAPTM5, TAF5, TAF12, TADA2B, KAT2A, KAT2B, TADA1, CECR2, TRRAP, TAF6L [Compleat; PMID 12186975]
9. TFTC-type histone acetyl transferase complex: MED14, MED24, ESR1, MED1, KAT2A, MED12, MED17, MED13, MED23, MED16, TRRAP [CORUM, Compleat; PMID 11931763]